Automatic matches of the figure's words to Homo sapiens gene names (unchecked): APC, IL4, CD28, IL4R, STAT6, GATA3

Caption: Transcriptional regulation of the differentiation of Th2 cells. IL-4 turns on the STAT6 pathway and GATA-3. It is unclear where PPARs such as PPARα turns on Th2 differentiation.
Paper: Nuclear Receptors and Autoimmune Disease: The Potential of PPAR Agonists to Treat Multiple Sclerosis,. Michael K. Racke, et al. J Nutr. ;136(3):700. PMC2819754, F2
Pathway figure: Transcriptional regulation of the differentiation of Th2 cells
